Reaction catalysed:
- torulene + O2 = 4'-apo-beta-carotenal + 3-methyl-2-butenal
Rhea reactions: torulene + O2 = 4'-apo-beta-carotenal + 3-methyl-2-butenal (RHEA:31519)
Cofactors recorded on its proteins: Fe(2+) (3)
Pathways recorded on its proteins:
- Carotenoid biosynthesis (3)

Swiss-Prot proteins (3 in 3 organisms):
- Fusarium fujikuroi (Bakanae and foot rot disease fungus) (Gibberella fujikuroi): carT (A1KQY3)
- Gibberella fujikuroi (strain CBS 195.34 / IMI 58289 / NRRL A-6831) (Bakanae and foot rot disease fungus) (Fusarium fujikuroi): carT (S0E9A6)
- Neurospora crassa (strain ATCC 24698 / 74-OR23-1A / CBS 708.71 / DSM 1257 / FGSC 987): cao-2 (A7UXI1)

This is EC 1.13.11.59, torulene dioxygenase.
Class: Oxidoreductases (EC 1.-.-.-) > Acting on single donors with incorporation of molecular oxygen (oxygenases). The oxygen incorporated need not be derived from O2 (EC 1.13.-.-) > With incorporation of two atoms of oxygen (EC 1.13.11.-)
Comments:
- It is assumed that 3-methylbut-2-enal is formed.
- The enzyme cannot cleave the saturated 3',4'-bond of gamma-carotene which implies that a 3',4'-double bond is neccessary for this reaction.
